Ligand: compound 5n [PMID: 20483621]
Type: synthetic organic

Targets:
- ALK receptor tyrosine kinase [ALK] (inhibitor, inhibition; pIC50 8.0; human; PMID 20483621)
- doublecortin like kinase 3 [DCLK3] (inhibitor, inhibition; human)
- mitogen-activated protein kinase kinase kinase 3 [MAP3K3] (inhibitor, inhibition; human; PMID 20483621)